Organism: Streptomyces griseus subsp. griseus (strain JCM 4626 / CBS 651.72 / NBRC 13350 / KCC S-0626 / ISP 5235)

Sub-pathway: isopentenyl diphosphate from 1-deoxy-D-xylulose 5-phosphate
Step 4 of 6: 2-C-methyl-D-erythritol 2,4-cyclodiphosphate synthase, gene ispF (SGR_4013), UniProt B1VS88, EC 4.6.1.12
  4-CDP-2-C-methyl-D-erythritol 2-phosphate = 2-C-methyl-D-erythritol 2,4-cyclic diphosphate + CMP [RHEA:23864]
  Cofactors: a divalent metal cation
  Function: Involved in the biosynthesis of isopentenyl diphosphate (IPP) and dimethylallyl diphosphate (DMAPP), two major building blocks of isoprenoid compounds. Catalyzes the conversion of 4-diphosphocytidyl-2-C-methyl-D-erythritol 2-phosphate (CDP-ME2P) to 2-C-methyl-D-erythritol 2,4-cyclodiphosphate (ME-CPP) with a corresponding release of cytidine 5-monophosphate (CMP).
  Evidence for the pathway: by sequence model
Step 5 of 6: 4-hydroxy-3-methylbut-2-en-1-yl diphosphate synthase (flavodoxin), gene ispG (SGR_1821), UniProt B1VYP5, EC 1.17.7.3
  (2E)-4-hydroxy-3-methylbut-2-enyl diphosphate + oxidized [flavodoxin] + H2O + 2 H(+) = 2-C-methyl-D-erythritol 2,4-cyclic diphosphate + reduced [flavodoxin] [RHEA:43604]
  Cofactors: [4Fe-4S] cluster
  Evidence for the pathway: by sequence model
Step 6 of 6: 4-hydroxy-3-methylbut-2-enyl diphosphate reductase, gene ispH (SGR_2472), UniProt B1W2D7, EC 1.17.7.4
  isopentenyl diphosphate + 2 oxidized [2Fe-2S]-[ferredoxin] + H2O = (2E)-4-hydroxy-3-methylbut-2-enyl diphosphate + 2 reduced [2Fe-2S]-[ferredoxin] + 2 H(+) [RHEA:24488]
  dimethylallyl diphosphate + 2 oxidized [2Fe-2S]-[ferredoxin] + H2O = (2E)-4-hydroxy-3-methylbut-2-enyl diphosphate + 2 reduced [2Fe-2S]-[ferredoxin] + 2 H(+) [RHEA:24825]
  Cofactors: [4Fe-4S] cluster
  Function: Catalyzes the conversion of 1-hydroxy-2-methyl-2-(E)-butenyl 4-diphosphate (HMBPP) into a mixture of isopentenyl diphosphate (IPP) and dimethylallyl diphosphate (DMAPP). Acts in the terminal step of the DOXP/MEP pathway for isoprenoid precursor biosynthesis.
  Evidence for the pathway: by sequence model

Pathway: isopentenyl diphosphate biosynthesis via DXP pathway (isoprenoid biosynthesis) in Streptomyces griseus subsp. griseus (strain JCM 4626 / CBS 651.72 / NBRC 13350 / KCC S-0626 / ISP 5235).
